CARMA1-BCL10-MALT1 complex
Homo sapiens, CORUM

The multiprotein complex consisting of the membrane-associated adapter protein CARMA1, the caspase-like protein MALT1, and the adapter protein BCL-10 is critical for TCR-dependent activation of the I{kappa}B kinase complex and subsequent NF-{kappa}B nuclear translocation.

Functions: plasma membrane; canonical NF-kappaB signal transduction
Purification: coimmunoprecipitation
Reference: PMID 17478723

Subunits (3):
- BCL10 (BCL10 immune signaling adaptor): B-cell lymphoma/leukemia 10
- CARD11 (caspase recruitment domain family member 11): Caspase recruitment domain-containing protein 11
- MALT1 (MALT1 paracaspase): Mucosa-associated lymphoid tissue lymphoma translocation protein 1
